Text mining of the figure suggests these Homo sapiens genes: TLR4, CGAS, IRF3, CXCL1, CCL11, CCL2, CCL5

Caption: Role of oxidative stress and chronic inflammation in the development and progression of IC/BPS. IC/BPS is considered a multifactorial disease with a complex pathobiology ultimately leading to unresolved inflammation and bladder dysfunction. Reactive oxygen species (ROS), derived from poor blood supply to the bladder, can directly injure urothelial cells, increasing their permeability and allowing toxic substances from urine to permeate into the underlying lamina propria leading to inflammation. ROS can also cause damage to the mitochondrial membrane, which results in release of fragmented mtDNA into the cytosol and extracellular space. Mitochondrial DNA (mtDNA) can bind to innate immunity receptors (NOD- and toll-like receptors; NOD and TLR) on the surface of urothelial cells and activate NF-kB signaling cascade leading to inflammation. ROS can directly activate NF-kB pathway leading to increased production of IL-1β, IL-6, and TNF-α and dysregulation between regulatory and effector T cells. Damaged and activated urothelial cells trigger the local immune response of the bladder, increase production and secretion of various pro-inflammatory cytokines and chemokines, and orchestrate immune cell infiltration. In turn, these events also cause increased production of ROS, ultimately leading to a self-reinforcing cycle of inflammation. The figure was created using Biorender.com
Paper: Oxidative Stress and Chronic Inflammation as Partners in Crime in Interstitial Cystitis/Bladder Pain Syndrome. Aleksandar Janev, et al. J Innate Immun. 2025;17(1). PMC12334152, F1
Pathway figure: Oxidative stress and chronic inflammation in the development and progression of IC/BPS
